GCK
Type: protein
Organism: Homo sapiens
Identifier: P35557
Protein name: Hexokinase-4

Targets:
GCK up-regulates the quantity of alpha-D-glucose 6-phosphate(2-) (small molecule) by chemical modification. PMID 16051738
GCK down-regulates the quantity of α-D-glucose (small molecule) by chemical modification. PMID 16051738